Caption: Ligation of PD-1 that is expressed in activated T cells by PD-L1 expressed on antigen-presenting cells, nonhematopoietic parenchymal cells, or tumors alters T-cell metabolic reprogramming by inhibiting glycolysis, amino acid metabolism, and mitochondrial metabolism and promoting the accumulation of polyunsaturated fatty acids (PUFA) and activation of fatty acid oxidation (Panel A). By restraining T cells from remodeling their metabolism properly, PD-1 may alter T-cell differentiation, leading to impaired differentiation of T effector cells (TEFF) and T memory cells (TM) and enhanced differentiation of T regulatory cells (Treg) and T exhausted cells (TEX). PD-L1 functions as an inhibitory receptor to transmit antiapoptotic signals to cancer cells (Panel B). Because cancer cells are highly glycolytic and have enhanced activation of the PI3K–Akt pathway, expression of PD-L1 might result in increased levels of PI3K–Akt–mTOR activation and an elevated rate of tumor-intrinsic glycolysis as a consequence of improved survival.
Paper: Molecular and Biochemical Aspects of the PD-1 Checkpoint Pathway. Vassiliki A. Boussiotis. N Engl J Med. ;375(18):1767-1778. PMC5575761, F3
Pathway figure: Molecular and Biochemical Aspects of the PD-1 Checkpoint Pathway
